MNXR134408: reaction in the MetaNetX namespace

Reaction: 3-hydroxyindolin-2-one (MNXM1367396) + H2O (WATER) = indolin-3-one (MNXM1368772) + O2 (MNXM735438)
Not balanced or not checked.

The same reaction in each source database:
- ModelSEED rxn02838: H2O + Dihydroxyindole = O2 + 2 H+ + Indoxyl
